Increase, Cell cycle disruption leads to Apoptosis
Key event relationship 1712, AOP-Wiki
Upstream event: Increase, Cell cycle disruption
Downstream event: Apoptosis

Taxa (evidence): Homo sapiens (high), Mus musculus (high), Oryctolagus cuniculus (moderate)
Life stages: Not Otherwise Specified (high)
Sex: Unspecific (high)

Part of:
- Histone deacetylase inhibition leading to testicular atrophy (AOP 212)

Description:
Cell cycle dysregulation may lead to apoptosis. Cell cycles characterized by the DNA content changes regulate cell death and cell proliferation [Lynch et al., 1986].

Weight of evidence:
The microRNA-497, potentially targeting Bcl-2 and cyclin D2 (CCND2), activated caspases 9/3, and induced apoptosis via the Bcl-2/Bax - caspase 9 - caspase 3 pathway and CCND2 protein in human umbilical vein endothelial cells (HUVECs) [Wu, 2016]. CCND2 is an important cell cycle gene, of which a decrease in expression induces G1 arrest [Li et al., 2012], and dysregulated CCND2 is implicated in cell proliferation inhibition [Wu et al., 2016; Mermelstein et al., 2005; Dong et al., 2010].

Biological plausibility:
The incidence of apoptosis was increased in vincristine-treated cells, in which metaphases were arrested, compared to untreated cells, which indicates that cell cycle dysregulation leads to apoptosis [Sarraf and Bowen, 1986]. Cell gain and loss are balanced with mitosis and apoptosis [Cree et al., 1987]. Apoptosis is mediated by caspase activation [Porter and Janicke, 1999]. Caspase-3 is activated in programmed cell death, and the pathways to caspase-3 activation include caspase-9 and mitochondrial cytochrome c release [Porter and Janicke, 1999]. The activation of caspase-3 leads to apoptotic chromatin condensation and DNA fragmentation [Porter and Janicke, 1999]. Sinularin, a marine natural compound, exhibited DNA damage and induced G2/M cell cycle arrest, followed by apoptosis in human hepatocellular carcinoma HepG2 cells [Chung et al., 2017]. Sinularin induced caspases 8, 9, and 3, and pro-apoptotic protein Bax, whereas it decreases the anti-apoptotic Bcl-2 protein expression level [Chung et al., 2017].

Empirical evidence:
- Cell cycle arrests such as G1 arrest and G1/S arrest are observed in apoptosis [Li et al., 2012; Dong et al., 2010].
- microRNA-1 and microRNA-206 repress CCND2, while microRNA-29 represses CCND2 and induces G1 arrest and apoptosis in rhabdomyosarcoma [Li et al., 2012].
- The blockade of G1/S transition of cell cycle and reduction of CDK4 and CDK2, and apoptosis have occurred in HDAC inhibitor treatment [Parajuli et al., 2014].

Uncertainties and inconsistencies:
MAA induces CDK4 and CDK2 decreases, cell cycle arrest, and apoptosis, which may be regulated by several pathways [Parajuli et al., 2014].

Quantitative understanding:
Cell proliferation which was determined at daily intervals after a 24-hr pulse of [3H]thymidine changed as the amount of DNA in the cultures changed. Cell death which was measured by lactic dehydrogenase (LDH) activity in the medium changed in parallel with the changes in cell proliferation [Lynch et al., 1986].

Response-response relationship:
Treatment with sinularin, a natural product isolated from cultured soft coral possessing antineoplastic activity, at 12.5, 25, 50 microM resulted in cell cycle disruption and apoptosis in a dose-dependent manner in hepatocellular carcinoma cells [Chun et al., 2017]. The cell cycle disruption and apoptosis are induced by 30 microM curcumin, a major component extracted from turmeric plants that have an anti-cancer effect [Liu et al., 2018].

Time scale:
MAA (5 mM) decreases CDK4, CDK2 expression 48 hrs after the treatment, which indicates the G1 arrest [Parajuli et al., 2014]. MAA (5 mM) decreases the protein expression of procaspase 7 and 3 in 24 to 72 hrs after the treatment, indicating the activation of caspases 7 and 3 [Parajuli et al., 2014].

Taxonomic applicability:
The relationship between disrupted cell cycle and apoptosis is likely well conserved between species. The examples are only given for mammals:
- MicroRNA let-7a induced cell cycle arrest and inhibited CCND2 and proliferation of human prostate cancer cells (Homo sapiens) [Dong et al., 2010].
- The microRNA-497 down-regulated CCND2 and induced apoptosis via the Bcl-2/Bax-caspase 9- caspase 3 pathway in HUVECs (Homo sapiens) [Wu et al., 2016].
- The microRNA-26a regulated p53-mediated apoptosis and CCND2 and CCNE2 in mouse hepatocyte (Mus musculus) [Zhou et al., 2016].

References:
Chung, T.W. et al. (2017), "Sinularin induces DNA damage, G2/M phase arrest, and apoptosis in human hepatocellular carcinoma cells", BMC Complement Altern Med 17:62
Cree, I.A. et al. (1987), "Cell death in granulomata: the role of apoptosis", J Clin Pathol 40:1314-1319
Dong, Q. et al. (2010), "microRNA let-7a inhibits proliferation of human prostate cancer cells in vitro and in vivo by targeting E2F2 and CCND2", PLoS One 5:e10147
Kerr, J.F.R. et al. (1972), "Apoptosis: a basic biological phenomenon with wide-ranging implications in tissue kinetics", Br J Cancer 26:239-257
Li, L. et al. (2012), "Downregulation of microRNAs miR-1, -206 and -29 stabilizes PAX3 and CCND2 expression in rhabdomyosarcoma", Lab Invest 92:571-583
Liu, W. et al. (2018), "Curcumin suppresses gastric cancer biological activity by regulation of miRNA-21: an in vitro study", Int J Clin Exp Pathol 11:5820-5289
Lynch, M.P. et al. (1986), "Evidence for soluble factors regulating cell death and cell proliferation in primary cultures of rabbit endometrial cells grown on collagen", Proc Natl Acad Sci USA 83:4784-4788
Mermelshtein, A. et al. (2005), "Expression of F-type cyclins in colon cancer and in cell lines from colon carcinomas", Br J Cancer 93:338-345
Parajuli, K.R. et al. (2014), "Methoxyacetic acid suppresses prostate cancer cell growth by inducing growth arrest and apoptosis", Am J Clin Exp Urol 2:300-313
Porter, A.G. and Janicke, R.U. (1999), "Emerging roles of caspase-3 in apoptosis", Cell Death Differ 6:99-104
Sarraf, C.E. and Bowen, I.D. (1986), "Kinetic studies on a murine sarcoma and an analysis of apoptosis", Br J Cancer 54:989-998
Wu, R. et al. (2016), "microRNA-497 induces apoptosis and suppressed proliferation via the Bcl-2/Bax-caspase9-caspase 3 pathway and cyclin D2 protein in HUVECs", PLoS One 11:e0167052
Zhou, J. et al. (2016), "miR-26a regulates mouse hepatocyte proliferation via directly targeting the 3’ untranslated region of CCND2 and CCNE2", Hepatobiliary Pancreat Dis Int 15:65-72